Curated chemical-gene interactions, Comparative Toxicogenomics Database (part 26 of 72)
Organism: Homo sapiens

- [Air Pollutants results in increased abundance of the compound] which results in increased expression of HDAC9 mRNA (PMID 38156290)
- [Air Pollutants results in increased abundance of the compound] which results in decreased expression of HDDC2 mRNA (PMID 37586242)
- [Air Pollutants results in increased abundance of the compound] which results in increased expression of HDDC2 mRNA (PMID 38156290)
- [Air Pollutants results in increased abundance of the compound] which results in decreased expression of HDGF mRNA (PMID 38156290)
- [Air Pollutants results in increased abundance of the compound] which results in decreased expression of HDGFL1 mRNA (PMID 37586242, 38200189)
- [Air Pollutants results in increased abundance of the compound] which results in decreased expression of HDGFL3 mRNA (PMID 37586242)
- [Air Pollutants results in increased abundance of the compound] which results in decreased expression of HDHD2 mRNA (PMID 37586242)
- 2-methyl-2H-pyrazole-3-carboxylic acid (2-methyl-4-o-tolylazophenyl)amide inhibits the reaction [the compound results in increased expression of HDHD3 mRNA] (PMID 28655636)
- [Air Pollutants results in increased abundance of the compound] which results in decreased expression of HDHD5 mRNA (PMID 37586242)
- [Air Pollutants results in increased abundance of the compound] which results in decreased expression of HDX mRNA (PMID 37586242)
- [[Gasoline co-treated with 1-Butanol] results in increased abundance of [the compound co-treated with Polycyclic Aromatic Hydrocarbons]] which results in decreased expression of HEATR3 mRNA (PMID 29432896)
- [Air Pollutants results in increased abundance of the compound] which results in decreased expression of HEATR5A mRNA (PMID 37586242)
- [Air Pollutants results in increased abundance of the compound] which results in decreased expression of HEBP1 mRNA (PMID 37586242)
- [Air Pollutants results in increased abundance of the compound] which results in increased expression of HECTD3 mRNA (PMID 37586242)
- [Air Pollutants results in increased abundance of the compound analog] which results in decreased expression of HEG1 mRNA (PMID 38156290)
- [Air Pollutants results in increased abundance of the compound] which results in decreased expression of HEG1 mRNA (PMID 37586242, 38156290)
- [Air Pollutants results in increased abundance of the compound] which results in increased expression of HEMGN mRNA (PMID 38200189)
- [Air Pollutants results in increased abundance of the compound analog] which results in increased expression of HEMK2 mRNA (PMID 38156290)
- [Air Pollutants results in increased abundance of the compound] which results in increased expression of HEMK2 mRNA (PMID 38156290)
- [Air Pollutants results in increased abundance of the compound] which results in decreased expression of HENMT1 mRNA (PMID 37586242)
- [Air Pollutants results in increased abundance of the compound] which results in decreased expression of HERC5 mRNA (PMID 37586242)
- [[Gasoline co-treated with 1-Butanol] results in increased abundance of [the compound co-treated with Polycyclic Aromatic Hydrocarbons]] which results in increased expression of HERPUD1 mRNA (PMID 29432896)
- oxidized-L-alpha-1-palmitoyl-2-arachidonoyl-sn-glycero-3-phosphorylcholine promotes the reaction [the compound affects the expression of HERPUD1 mRNA] (PMID 17655762)
- the compound promotes the reaction [oxidized-L-alpha-1-palmitoyl-2-arachidonoyl-sn-glycero-3-phosphorylcholine affects the expression of HERPUD1 mRNA] (PMID 17655762)
- [Air Pollutants results in increased abundance of the compound] which results in decreased expression of HERPUD2 mRNA (PMID 37586242)
- [Air Pollutants results in increased abundance of the compound analog] which results in increased expression of HES2 mRNA (PMID 38156290)
- [Air Pollutants results in increased abundance of the compound] which results in increased expression of HES2 mRNA (PMID 38156290)
- [Vehicle Emissions results in increased abundance of the compound] which results in increased expression of HES2 mRNA (PMID 38156290)
- [[Gasoline co-treated with 1-Butanol] results in increased abundance of [the compound co-treated with Polycyclic Aromatic Hydrocarbons]] which results in increased expression of HES4 mRNA (PMID 29432896)
- [Air Pollutants results in increased abundance of the compound] which results in decreased expression of HEXIM1 mRNA (PMID 38156290)
- 2-methyl-2H-pyrazole-3-carboxylic acid (2-methyl-4-o-tolylazophenyl)amide inhibits the reaction [the compound affects the expression of HEXIM2 mRNA] (PMID 28655636)
- [Air Pollutants results in increased abundance of the compound] which results in decreased expression of HEXIM2 mRNA (PMID 38156290)
- [Air Pollutants results in increased abundance of the compound] which results in decreased expression of HFE mRNA (PMID 38156290)
- [Air Pollutants results in increased abundance of the compound] which results in increased expression of HGFAC mRNA (PMID 37586242)
- [[Gasoline co-treated with 1-Butanol] results in increased abundance of [the compound co-treated with Polycyclic Aromatic Hydrocarbons]] which results in increased expression of HGS mRNA (PMID 29432896)
- [Vehicle Emissions results in increased abundance of the compound] which results in decreased expression of HGS mRNA (PMID 36877189)
- [Vehicle Emissions results in increased abundance of the compound] which results in decreased expression of HHAT mRNA (PMID 36877189)
- [Air Pollutants results in increased abundance of the compound] which results in decreased expression of HHEX mRNA (PMID 37586242)
- [Air Pollutants results in increased abundance of the compound] which results in decreased expression of HHIP mRNA (PMID 38156290)
- [Vehicle Emissions results in increased abundance of the compound] which results in decreased expression of HHIP mRNA (PMID 38156290)
- [Air Pollutants results in increased abundance of the compound] which results in decreased expression of HIBCH mRNA (PMID 37586242)
- [Air Pollutants results in increased abundance of the compound] which results in increased expression of HIC1 mRNA (PMID 37586242)
- [Air Pollutants results in increased abundance of the compound] which results in increased expression of HID1 mRNA (PMID 37586242, 38156290)
- [Air Pollutants results in increased abundance of the compound] which results in decreased expression of HIF1A mRNA (PMID 37586242)
- HIF1A protein affects the reaction [HMOX1 protein affects the reaction [the compound results in increased expression of VEGFA protein]] (PMID 37563788)
- HIF1A protein affects the reaction [the compound results in increased expression of and results in increased secretion of VEGFA protein] (PMID 37563788)
- HIF1A protein affects the reaction [the compound results in increased expression of VEGFA mRNA] (PMID 37563788)
- HMOX1 protein inhibits the reaction [the compound results in increased expression of HIF1A protein] (PMID 37563788)
- the compound inhibits the reaction [[Oxygen deficiency co-treated with Glucose deficiency] results in increased expression of HIF1A protein] (PMID 28400208)
- [Air Pollutants results in increased abundance of the compound analog] which results in decreased expression of HIF3A mRNA (PMID 38156290)
- [Air Pollutants results in increased abundance of the compound] which results in decreased expression of HIF3A mRNA (PMID 38156290)
- [Air Pollutants results in increased abundance of the compound] which results in decreased expression of HIGD1A mRNA (PMID 37586242)
- [Air Pollutants results in increased abundance of the compound] which results in decreased expression of HIKESHI mRNA (PMID 37586242)
- 2-methyl-2H-pyrazole-3-carboxylic acid (2-methyl-4-o-tolylazophenyl)amide inhibits the reaction [the compound results in decreased expression of HILPDA mRNA] (PMID 28655636)
- [Air Pollutants results in increased abundance of the compound] which results in decreased expression of HINT1 mRNA (PMID 37586242)
- [Air Pollutants results in increased abundance of the compound] which results in increased expression of HINT3 mRNA (PMID 38156290)
- [Vehicle Emissions results in increased abundance of the compound] which results in increased expression of HIPK1 mRNA (PMID 36877189)
- [Vehicle Emissions results in increased abundance of the compound] which results in increased expression of HIPK3 mRNA (PMID 36877189)
- [[Gasoline co-treated with 1-Butanol] results in increased abundance of [the compound co-treated with Polycyclic Aromatic Hydrocarbons]] which results in decreased expression of HIRIP3 mRNA (PMID 29432896)
- [[Gasoline co-treated with isobutyl alcohol] results in increased abundance of [the compound co-treated with Polycyclic Aromatic Hydrocarbons]] which results in decreased expression of HIRIP3 mRNA (PMID 29432896)
- [Gasoline results in increased abundance of [the compound co-treated with Polycyclic Aromatic Hydrocarbons]] which results in decreased expression of HIRIP3 mRNA (PMID 29432896)
- [Air Pollutants results in increased abundance of the compound] which results in decreased expression of HIVEP3 mRNA (PMID 38156290)
- [Vehicle Emissions results in increased abundance of the compound] which results in increased expression of HIVEP3 mRNA (PMID 36877189)
- [Air Pollutants results in increased abundance of the compound] which results in decreased expression of HJURP mRNA (PMID 37586242)
- [Vehicle Emissions results in increased abundance of the compound] which results in increased expression of HK1 mRNA (PMID 36877189)
- [Vehicle Emissions results in increased abundance of the compound] which results in increased expression of HK2 mRNA (PMID 38156290)
- [Air Pollutants results in increased abundance of the compound analog] which results in increased expression of HK2-DT mRNA (PMID 38156290)
- [Air Pollutants results in increased abundance of the compound] which results in increased expression of HK2-DT mRNA (PMID 38156290)
- [Vehicle Emissions results in increased abundance of the compound] which results in increased expression of HLA-A mRNA (PMID 36877189)
- oxidized-L-alpha-1-palmitoyl-2-arachidonoyl-sn-glycero-3-phosphorylcholine promotes the reaction [the compound affects the expression of HLA-C mRNA] (PMID 17655762)
- the compound promotes the reaction [oxidized-L-alpha-1-palmitoyl-2-arachidonoyl-sn-glycero-3-phosphorylcholine affects the expression of HLA-C mRNA] (PMID 17655762)
- [Air Pollutants results in increased abundance of [the compound co-treated with Nitrogen Dioxide]] which results in increased expression of HLA-DPB1 mRNA (PMID 35091019)
- [Air Pollutants results in increased abundance of the compound] which results in decreased expression of HLTF mRNA (PMID 37586242)
- [Vehicle Emissions results in increased abundance of the compound] which results in increased expression of HLTF mRNA (PMID 36877189)
- [Air Pollutants results in increased abundance of the compound] which results in decreased expression of HMBS mRNA (PMID 37586242)
- [Air Pollutants results in increased abundance of the compound] which results in decreased expression of HMCN1 mRNA (PMID 37586242)
- [Air Pollutants results in increased abundance of the compound] which results in decreased expression of HMG20A mRNA (PMID 37586242)
- [[Vehicle Emissions results in increased abundance of Air Pollutants] which results in increased abundance of the compound] which results in increased expression of HMG20A mRNA (PMID 29980036)
- [Air Pollutants results in increased abundance of the compound] which results in decreased expression of HMG20B mRNA (PMID 38156290)
- [Air Pollutants results in increased abundance of the compound] which results in increased expression of HMGA1 mRNA (PMID 37586242, 38156290)
- [Vehicle Emissions results in increased abundance of the compound] which results in decreased expression of HMGA1 mRNA (PMID 36877189)
- [Air Pollutants results in increased abundance of the compound analog] which results in increased expression of HMGA2 mRNA (PMID 38156290)
- [Air Pollutants results in increased abundance of the compound] which results in increased expression of HMGA2 mRNA (PMID 38156290)
- [Air Pollutants results in increased abundance of the compound] which results in decreased expression of HMGB1 mRNA (PMID 37586242)
- [Vehicle Emissions results in increased abundance of the compound] which results in increased expression of HMGB1 protein (PMID 34852269)
- [[Gasoline co-treated with isobutyl alcohol] results in increased abundance of [the compound co-treated with Polycyclic Aromatic Hydrocarbons]] which results in decreased expression of HMGB1P10 mRNA (PMID 29432896)
- [Air Pollutants results in increased abundance of the compound analog] which results in increased expression of HMGB1P31 mRNA (PMID 38156290)
- [Air Pollutants results in increased abundance of the compound] which results in increased expression of HMGB1P31 mRNA (PMID 38156290)
- [Air Pollutants results in increased abundance of the compound] which results in decreased expression of HMGB3 mRNA (PMID 38156290)
- [[Gasoline co-treated with isobutyl alcohol] results in increased abundance of [the compound co-treated with Polycyclic Aromatic Hydrocarbons]] which results in decreased expression of HMGB3 mRNA (PMID 29432896)
- [Gasoline results in increased abundance of [the compound co-treated with Polycyclic Aromatic Hydrocarbons]] which results in decreased expression of HMGB3 mRNA (PMID 29432896)
- [Vehicle Emissions results in increased abundance of the compound] which results in increased expression of HMGB3 mRNA (PMID 36877189)
- [Air Pollutants results in increased abundance of the compound] which results in decreased expression of HMGCR mRNA (PMID 37586242)
- [[Gasoline co-treated with 1-Butanol] results in increased abundance of [the compound co-treated with Polycyclic Aromatic Hydrocarbons]] which results in decreased expression of HMGCR mRNA (PMID 29432896)
- [[Gasoline co-treated with Ethanol] results in increased abundance of [the compound co-treated with Polycyclic Aromatic Hydrocarbons]] which results in decreased expression of HMGCR mRNA (PMID 29432896)
- [[Gasoline co-treated with isobutyl alcohol] results in increased abundance of [the compound co-treated with Polycyclic Aromatic Hydrocarbons]] which results in decreased expression of HMGCR mRNA (PMID 29432896)
- [Gasoline results in increased abundance of [the compound co-treated with Polycyclic Aromatic Hydrocarbons]] which results in decreased expression of HMGCR mRNA (PMID 29432896)
- [[Gasoline co-treated with 1-Butanol] results in increased abundance of [the compound co-treated with Polycyclic Aromatic Hydrocarbons]] which results in decreased expression of HMGCS1 mRNA (PMID 29432896)
- [[Gasoline co-treated with Ethanol] results in increased abundance of [the compound co-treated with Polycyclic Aromatic Hydrocarbons]] which results in decreased expression of HMGCS1 mRNA (PMID 29432896)
- [[Gasoline co-treated with isobutyl alcohol] results in increased abundance of [the compound co-treated with Polycyclic Aromatic Hydrocarbons]] which results in decreased expression of HMGCS1 mRNA (PMID 29432896)
- [Gasoline results in increased abundance of [the compound co-treated with Polycyclic Aromatic Hydrocarbons]] which results in decreased expression of HMGCS1 mRNA (PMID 29432896)
- [Air Pollutants results in increased abundance of the compound] which results in decreased expression of HMGN1 mRNA (PMID 37586242)
- [Air Pollutants results in increased abundance of the compound] which results in decreased expression of HMGN2 mRNA (PMID 37586242)
- [Air Pollutants results in increased abundance of the compound analog] which results in decreased expression of HMGN3 mRNA (PMID 38156290)
- [Air Pollutants results in increased abundance of the compound] which results in decreased expression of HMGN3 mRNA (PMID 37586242, 38156290)
- [Air Pollutants results in increased abundance of the compound] which results in decreased expression of HMGN4 mRNA (PMID 37586242)
- [Air Pollutants results in increased abundance of the compound] which results in decreased expression of HMGN5 mRNA (PMID 37586242, 38156290)
- [Air Pollutants results in increased abundance of the compound] which results in decreased expression of HMGXB4 mRNA (PMID 37586242)
- [Air Pollutants results in increased abundance of the compound] which results in decreased expression of HMMR mRNA (PMID 37586242, 38156290)
- Acetylcysteine inhibits the reaction [the compound analog results in increased expression of HMOX1 protein] (PMID 16890772)
- Acetylcysteine inhibits the reaction [[Vehicle Emissions results in increased abundance of the compound] which results in increased expression of HMOX1 mRNA] (PMID 32525552)
- Acetylcysteine inhibits the reaction [[Vehicle Emissions results in increased abundance of the compound] which results in increased expression of HMOX1 protein] (PMID 28013216, 32525552)
- [Air Pollutants results in increased abundance of the compound analog] which results in increased expression of HMOX1 mRNA (PMID 38156290)
- [Air Pollutants results in increased abundance of the compound] which affects the expression of HMOX1 mRNA (PMID 29843032)
- [Air Pollutants results in increased abundance of the compound] which results in decreased expression of HMOX1 mRNA (PMID 37586242)
- [Air Pollutants results in increased abundance of the compound] which results in decreased expression of HMOX1 protein (PMID 37263574)
- [Air Pollutants results in increased abundance of the compound] which results in increased expression of HMOX1 mRNA (PMID 26419736, 28649040, 30278417)
- [Air Pollutants results in increased abundance of the compound] which results in increased expression of HMOX1 protein (PMID 30758914)
- Ascorbic Acid inhibits the reaction [[Vehicle Emissions results in increased abundance of the compound] which results in increased expression of HMOX1 mRNA] (PMID 32525552)
- EM703 inhibits the reaction [the compound results in increased expression of HMOX1 mRNA] (PMID 23291319)
- Erythromycin inhibits the reaction [the compound results in increased expression of HMOX1 mRNA] (PMID 23291319)
- [[Gasoline co-treated with 1-Butanol] results in increased abundance of [the compound co-treated with Polycyclic Aromatic Hydrocarbons]] which results in increased expression of HMOX1 mRNA (PMID 29432896)
- HMOX1 protein affects the reaction [the compound results in increased expression of and results in increased secretion of VEGFA protein] (PMID 37563788)
- HMOX1 protein affects the reaction [the compound results in increased expression of VEGFA protein] (PMID 37563788)
- oxidized-L-alpha-1-palmitoyl-2-arachidonoyl-sn-glycero-3-phosphorylcholine promotes the reaction [the compound affects the expression of HMOX1 mRNA] (PMID 17655762)
- oxidized-L-alpha-1-palmitoyl-2-arachidonoyl-sn-glycero-3-phosphorylcholine promotes the reaction [the compound results in increased expression of HMOX1 protein] (PMID 17655762)
- [the compound co-treated with Hydrocarbons] results in increased expression of HMOX1 mRNA (PMID 34653646)
- [the compound co-treated with Methylene Chloride] results in increased expression of HMOX1 mRNA (PMID 30503853)
- [the compound co-treated with n-hexane] results in increased expression of HMOX1 mRNA (PMID 30503853)
- the compound promotes the reaction [oxidized-L-alpha-1-palmitoyl-2-arachidonoyl-sn-glycero-3-phosphorylcholine affects the expression of HMOX1 mRNA] (PMID 17655762)
- the compound promotes the reaction [oxidized-L-alpha-1-palmitoyl-2-arachidonoyl-sn-glycero-3-phosphorylcholine results in increased expression of HMOX1 protein] (PMID 17655762)
- the compound promotes the reaction [[Oxygen deficiency co-treated with Glucose deficiency] results in increased expression of HMOX1 protein] (PMID 28400208)
- [the compound results in increased abundance of Iron] which results in increased expression of HMOX1 mRNA (PMID 26419736)
- the compound results in increased expression of and results in increased secretion of HMOX1 protein (PMID 30081072)
- sulforaphane metabolite promotes the reaction [[Tobacco Smoke Pollution co-treated with the compound] results in increased expression of HMOX1 mRNA] (PMID 32387680)
- sulforaphane promotes the reaction [[Tobacco Smoke Pollution co-treated with the compound] results in increased expression of HMOX1 mRNA] (PMID 32387680)
- Thioctic Acid promotes the reaction [[Air Pollutants results in increased abundance of the compound] which results in increased expression of HMOX1 mRNA] (PMID 30758914)
- Thioctic Acid promotes the reaction [[Air Pollutants results in increased abundance of the compound] which results in increased expression of HMOX1 protein] (PMID 30758914)
- [Tobacco Smoke Pollution co-treated with the compound] results in increased expression of HMOX1 mRNA (PMID 32387680)
- [Vehicle Emissions results in increased abundance of the compound] which results in increased expression of HMOX1 mRNA (PMID 29716632, 32525552, 38156290)
- [Vehicle Emissions results in increased abundance of the compound] which results in increased expression of HMOX1 protein (PMID 28013216, 32525552)
- [Vitamin B 6 co-treated with Vitamin B 12 co-treated with Folic Acid] inhibits the reaction [[Air Pollutants results in increased abundance of the compound] which results in decreased expression of HMOX1 protein] (PMID 37263574)
- [Air Pollutants results in increased abundance of the compound] which results in decreased expression of HMSD mRNA (PMID 38156290)
- [[Gasoline co-treated with 1-Butanol] results in increased abundance of [the compound co-treated with Polycyclic Aromatic Hydrocarbons]] which results in decreased expression of HMSD mRNA (PMID 29432896)
- [Air Pollutants results in increased abundance of the compound] which results in increased expression of HMX1 mRNA (PMID 37586242)
- [Air Pollutants results in increased abundance of the compound] which results in decreased expression of HNRNPA0 mRNA (PMID 37586242)
- [Gasoline results in increased abundance of [the compound co-treated with Polycyclic Aromatic Hydrocarbons]] which results in decreased expression of HNRNPA1 mRNA (PMID 29432896)
- [[Gasoline co-treated with 1-Butanol] results in increased abundance of [the compound co-treated with Polycyclic Aromatic Hydrocarbons]] which results in decreased expression of HNRNPA1P51 mRNA (PMID 29432896)
- [[Gasoline co-treated with 1-Butanol] results in increased abundance of [the compound co-treated with Polycyclic Aromatic Hydrocarbons]] which results in decreased expression of HNRNPA3 mRNA (PMID 29432896)
- [[Gasoline co-treated with Ethanol] results in increased abundance of [the compound co-treated with Polycyclic Aromatic Hydrocarbons]] which results in increased expression of HNRNPA3 mRNA (PMID 29432896)
- [[Gasoline co-treated with isobutyl alcohol] results in increased abundance of [the compound co-treated with Polycyclic Aromatic Hydrocarbons]] which results in increased expression of HNRNPA3 mRNA (PMID 29432896)
- [Gasoline results in increased abundance of [the compound co-treated with Polycyclic Aromatic Hydrocarbons]] which results in decreased expression of HNRNPA3 mRNA (PMID 29432896)
- [Vehicle Emissions results in increased abundance of the compound] which results in decreased expression of HNRNPA3 mRNA (PMID 36877189)
- [Air Pollutants results in increased abundance of the compound] which results in increased expression of HNRNPH1 mRNA (PMID 37586242)
- [[Gasoline co-treated with Ethanol] results in increased abundance of [the compound co-treated with Polycyclic Aromatic Hydrocarbons]] which results in decreased expression of HNRNPK mRNA (PMID 29432896)
- [[Gasoline co-treated with isobutyl alcohol] results in increased abundance of [the compound co-treated with Polycyclic Aromatic Hydrocarbons]] which results in decreased expression of HNRNPK mRNA (PMID 29432896)
- [Air Pollutants results in increased abundance of the compound] which results in decreased expression of HOGA1 mRNA (PMID 38156290)
- [Air Pollutants results in increased abundance of the compound] which affects the methylation of HOOK2 gene (PMID 35835166)
- [Air Pollutants results in increased abundance of the compound] which results in decreased expression of HOXA13 mRNA (PMID 38200189)
- [Air Pollutants results in increased abundance of the compound] which results in increased expression of HOXA6 mRNA (PMID 37586242)
- [Air Pollutants results in increased abundance of the compound] which results in increased expression of HOXB1 mRNA (PMID 37586242)
- [Air Pollutants results in increased abundance of the compound] which results in increased expression of HOXB2 mRNA (PMID 38156290)
- [[Gasoline co-treated with 1-Butanol] results in increased abundance of [the compound co-treated with Polycyclic Aromatic Hydrocarbons]] which results in decreased expression of HOXB2 mRNA (PMID 29432896)
- [[Gasoline co-treated with isobutyl alcohol] results in increased abundance of [the compound co-treated with Polycyclic Aromatic Hydrocarbons]] which results in decreased expression of HOXB2 mRNA (PMID 29432896)
- [Air Pollutants results in increased abundance of the compound] which results in decreased expression of HOXB4 mRNA (PMID 38156290)
- [Air Pollutants results in increased abundance of the compound] which results in decreased expression of HOXB7 mRNA (PMID 37586242)
- [Air Pollutants results in increased abundance of the compound] which results in increased expression of HOXB-AS1 mRNA (PMID 38156290)
- [Air Pollutants results in increased abundance of the compound] which results in increased expression of HOXC8 mRNA (PMID 37586242)
- [Air Pollutants results in increased abundance of the compound] which results in increased expression of HOXD12 mRNA (PMID 37586242)
- [Air Pollutants results in increased abundance of the compound] which results in increased expression of HPCAL1 mRNA (PMID 37586242)
- [Air Pollutants results in increased abundance of the compound] which results in decreased expression of HPRT1 mRNA (PMID 37586242)
- [Air Pollutants results in increased abundance of the compound] which results in decreased expression of HPS5 mRNA (PMID 37586242)
- [[Gasoline co-treated with isobutyl alcohol] results in increased abundance of [the compound co-treated with Polycyclic Aromatic Hydrocarbons]] which results in decreased expression of HPS6 mRNA (PMID 29432896)
- oxidized-L-alpha-1-palmitoyl-2-arachidonoyl-sn-glycero-3-phosphorylcholine promotes the reaction [the compound affects the expression of HPSE mRNA] (PMID 17655762)
- the compound promotes the reaction [oxidized-L-alpha-1-palmitoyl-2-arachidonoyl-sn-glycero-3-phosphorylcholine affects the expression of HPSE mRNA] (PMID 17655762)
- [Air Pollutants results in increased abundance of the compound analog] which results in decreased expression of HR mRNA (PMID 38156290)
- [Air Pollutants results in increased abundance of the compound] which results in decreased expression of HR mRNA (PMID 38156290)
- [Air Pollutants results in increased abundance of the compound] which results in decreased expression of HRCT1 mRNA (PMID 37586242, 38156290)
- [Air Pollutants results in increased abundance of the compound] which results in decreased expression of HRH1 mRNA (PMID 37586242)
- [Air Pollutants results in increased abundance of the compound] which results in decreased expression of HS3ST3A1 mRNA (PMID 37586242)
- [[Gasoline co-treated with Ethanol] results in increased abundance of [the compound co-treated with Polycyclic Aromatic Hydrocarbons]] which results in increased expression of HSBP1L1 mRNA (PMID 29432896)
- [Air Pollutants results in increased abundance of the compound] which results in decreased expression of HSCB mRNA (PMID 37586242)
- [[Gasoline co-treated with 1-Butanol] results in increased abundance of [the compound co-treated with Polycyclic Aromatic Hydrocarbons]] which results in decreased expression of HSCB mRNA (PMID 29432896)
- 2-methyl-2H-pyrazole-3-carboxylic acid (2-methyl-4-o-tolylazophenyl)amide inhibits the reaction [the compound affects the expression of HSD11B1L mRNA] (PMID 28655636)
- [Air Pollutants results in increased abundance of the compound analog] which results in decreased expression of HSD11B1L mRNA (PMID 38156290)
- [Air Pollutants results in increased abundance of the compound] which results in decreased expression of HSD11B1L mRNA (PMID 38156290)
- [Air Pollutants results in increased abundance of the compound] which results in increased expression of HSD17B10 mRNA (PMID 34015297)
- [Air Pollutants results in increased abundance of the compound] which results in decreased expression of HSD17B11 mRNA (PMID 37586242)
- [Air Pollutants results in increased abundance of the compound analog] which results in increased expression of HSD17B2 mRNA (PMID 38156290)
- [Air Pollutants results in increased abundance of the compound] which results in increased expression of HSD17B2 mRNA (PMID 38156290)
- 2-methyl-2H-pyrazole-3-carboxylic acid (2-methyl-4-o-tolylazophenyl)amide inhibits the reaction [the compound results in increased expression of HSD17B4 mRNA] (PMID 28655636)
- [[Gasoline co-treated with 1-Butanol] results in increased abundance of [the compound co-treated with Polycyclic Aromatic Hydrocarbons]] which results in decreased expression of HSD17B7 mRNA (PMID 29432896)
- [[Gasoline co-treated with isobutyl alcohol] results in increased abundance of [the compound co-treated with Polycyclic Aromatic Hydrocarbons]] which results in decreased expression of HSD17B8 mRNA (PMID 29432896)
- [Air Pollutants results in increased abundance of the compound analog] which results in decreased expression of HSD3B7 mRNA (PMID 38156290)
- [Air Pollutants results in increased abundance of the compound] which results in decreased expression of HSD3B7 mRNA (PMID 38156290, 38200189)
- Acetylcysteine inhibits the reaction [the compound affects the localization of HSF1 protein] (PMID 17922515)

Compound: Particulate Matter (MeSH D052638)
